Module M121: response to arsenic-containing substance
Bacillus subtilis subsp. subtilis str. 168, Abasy Atlas

Enriched processes: response to arsenic-containing substance (GO:0046685, q = 2.6e-02)
Method: natural decomposition of the regulatory network into locally independent modules

Genes:
- BSU05343
- BSU05344
- aseR: ArsR family transcriptional regulator
- ydfA: arsenic pump protein
